Glycolysis / Gluconeogenesis and Pyruvate metabolism in Kluyveromyces lactis NRRL Y-1140
Subsystem of OptFlux repository model iOD907, a genome-scale metabolic model of Kluyveromyces lactis NRRL Y-1140. It holds 4 reactions and 5 genes.

1. R00710 C4 (Acetaldehyde+NAD++H2O<=>Acetate+NADH+H+), EC 1.2.1.5
   C00001 H2O + C00003 NAD+ + C00084 Acetaldehyde ⇌ C00004 NADH + C00080 H+ + C00033 Acetate  (mitochondrial)
   Genes: ALD4_KLULA_KLLA0F00440g or ALD5_KLULA_KLLA0C07777g

2. R00711 C4 (Acetaldehyde+NADP++H2O<=>Acetate+NADPH+H+), EC 1.2.1.5
   C00001 H2O + C00006 NADP+ + C00084 Acetaldehyde ⇌ C00005 NADPH + C00080 H+ + C00033 Acetate  (mitochondrial)
   Genes: ALD4_KLULA_KLLA0F00440g or ALD5_KLULA_KLLA0C07777g

3. R00710 C3 (Acetaldehyde+NAD++H2O<=>Acetate+NADH+H+), EC 1.2.1.3, 1.2.1.5
   C00001 H2O + C00003 NAD+ + C00084 Acetaldehyde ⇌ C00004 NADH + C00080 H+ + C00033 Acetate  (cytoplasmic)
   Genes: ALD2_KLULA_KLLA0D09999g or ALD3_KLULA_KLLA0D10021g or ALD4_KLULA_KLLA0F00440g or ALD5_KLULA_KLLA0C07777g

4. R00711 C3 (Acetaldehyde+NADP++H2O<=>Acetate+NADPH+H+), EC 1.2.1.4, 1.2.1.5
   C00001 H2O + C00006 NADP+ + C00084 Acetaldehyde ⇌ C00005 NADPH + C00080 H+ + C00033 Acetate  (cytoplasmic)
   Genes: ALD4_KLULA_KLLA0F00440g or ALD5_KLULA_KLLA0C07777g or ALD6_KLULA_KLLA0E23057g

Genes: ALD4_KLULA_KLLA0F00440g, ALD5_KLULA_KLLA0C07777g, ALD2_KLULA_KLLA0D09999g, ALD3_KLULA_KLLA0D10021g, ALD6_KLULA_KLLA0E23057g